A KEGG ortholog group

## Pathways
Spliceosome (map03040)

## Diseases
Acrofacial dysostosis (H01376)

## Functional classification
KEGG Orthology (KO) > Brite Hierarchies > Protein families: genetic information processing > Spliceosome
Spliceosome > Complex A > U2 snRNP components > U2 snRNP specific factors
Spliceosome > Complex B > U2 snRNP components > U2 snRNP specific factors
Spliceosome > Complex C > U2 snRNP components > U2 SnRNP specific factors

The ortholog described above: splicing factor 3B subunit 4
KEGG ortholog K12831
Symbol: SF3B4, SAP49

## Genes in model organisms
Homo sapiens (human): SF3B4
Mus musculus (house mouse): Sf3b4
Drosophila melanogaster (fruit fly): Spx
Caenorhabditis elegans (nematode): sap-49
Saccharomyces cerevisiae (budding yeast): HSH49
Arabidopsis thaliana (thale cress): emb2444, AT4G10110
Rattus norvegicus (rat): Sf3b4
Danio rerio (zebrafish): sf3b4
Schizosaccharomyces pombe (fission yeast): sap49
Oryza sativa japonica (Japanese rice): 107277261, 4338860, 4348798

## References
Wang Q et al. Interactions of the yeast SF3b splicing factor. Mol Cell Biol 25:10745-54 (2005) doi:10.1128/MCB.25.24.10745-10754.2005
